Candidate Homo sapiens genes, from OCR of the figure and alias matching: OFCC1

Caption: The two main stages of the catalytic reaction, ring opening and isomerization, are shown together with the groups of the enzyme believed to be important, as described in the text.
Paper: Structure of Escherichia coli Ribose-5-Phosphate Isomerase: A Ubiquitous Enzyme of the Pentose Phosphate Pathway and the Calvin Cycle. Rong-guang Zhang, et al. Structure. ;11(1):31-42. PMC2792023, Figure 8
Pathway figure: Structure of Escherichia coli Ribose-5-Phosphate Isomerase: A Ubiquitous Enzyme of the Pentose Phosphate Pathway and the Calvin Cycle
